Vsig8 (MGI:MGI:3642995)
Organism: Mus musculus
Type: Gene Ontology causal activity model

Annotated activities:
- Vsig8 has no recorded biological process [GO_REF:0000015]
Other statements:
- Vsig8 (located in intracellular anatomical structure (part of hair follicle)) [PMID 21614015]